One subsystem of iYL1228, a genome-scale metabolic model of Klebsiella pneumoniae subsp. pneumoniae MGH 78578: 15 reactions and 3 genes.

1. 1,2 diacylglycerol transport via flipping (periplasm to cytoplasm, n-C12:0)
   1,2-Diacyl-sn-glycerol (didodecanoyl, n-C12:0) [periplasm] => 1,2-Diacyl-sn-glycerol (didodecanoyl, n-C12:0) [cytosol]
   MetaNetX MNXR94675

2. 1,2 diacylglycerol transport via flipping (periplasm to cytoplasm, n-C14:0)
   1,2-Diacyl-sn-glycerol (ditetradecanoyl, n-C14:0) [periplasm] => 1,2-Diacyl-sn-glycerol (ditetradecanoyl, n-C14:0) [cytosol]
   MetaNetX MNXR94676

3. 1,2 diacylglycerol transport via flipping (periplasm to cytoplasm, n-C14:1)
   1,2-Diacyl-sn-glycerol (ditetradec-7-enoyl, n-C14:1) [periplasm] => 1,2-Diacyl-sn-glycerol (ditetradec-7-enoyl, n-C14:1) [cytosol]
   MetaNetX MNXR94677

4. 1,2 diacylglycerol transport via flipping (periplasm to cytoplasm, n-C16:0)
   1,2-Diacyl-sn-glycerol (dihexadecanoyl, n-C16:0) [periplasm] => 1,2-Diacyl-sn-glycerol (dihexadecanoyl, n-C16:0) [cytosol]
   MetaNetX MNXR94678

5. 1,2 diacylglycerol transport via flipping (periplasm to cytoplasm, n-C16:1)
   1,2-Diacyl-sn-glycerol (dihexadec-9-enoyl, n-C16:1) [periplasm] => 1,2-Diacyl-sn-glycerol (dihexadec-9-enoyl, n-C16:1) [cytosol]
   MetaNetX MNXR94679

6. 1,2 diacylglycerol transport via flipping (periplasm to cytoplasm, n-C18:0)
   1,2-Diacyl-sn-glycerol (dioctadecanoyl, n-C18:0) [periplasm] => 1,2-Diacyl-sn-glycerol (dioctadecanoyl, n-C18:0) [cytosol]
   MetaNetX MNXR94680

7. 1,2 diacylglycerol transport via flipping (periplasm to cytoplasm, n-C18:1)
   1,2-Diacyl-sn-glycerol (dioctadec-11-enoyl, n-C18:1) [periplasm] => 1,2-Diacyl-sn-glycerol (dioctadec-11-enoyl, n-C18:1) [cytosol]
   MetaNetX MNXR94681

8. Acetyl-CoA C-acetyltransferase, EC 2.3.1.9
   2 Acetyl-CoA <=> Acetoacetyl-CoA + CoA  (cytosol)
   Genes: yqeF or KPN_01540 or KPN_02055
   Rhea 21038, 21037; KEGG R00238; MetaNetX MNXR95194

9. Cardiolipin hydrolase (periplasm, n-C12:0)
   Cardiolipin (tetradodecanoyl, n-C12:0) + H2O => H+ + 1,2-didodecanoyl-sn-glycerol 3-phosphate + Phosphatidylglycerol (didodecanoyl, n-C12:0)  (periplasm)
   MetaNetX MNXR96774

10. Cardiolipin hydrolase (periplasm, n-C14:0)
   Cardiolipin (tetratetradecanoyl, n-C14:0) + H2O => H+ + 1,2-ditetradecanoyl-sn-glycerol 3-phosphate + Phosphatidylglycerol (ditetradecanoyl, n-C14:0)  (periplasm)
   MetaNetX MNXR96775

11. Cardiolipin hydrolase (periplasm, n-C14:1)
   Cardiolipin (tetratetradec-7-enoyl, n-C14:1) + H2O => H+ + 1,2-ditetradec-7-enoyl-sn-glycerol 3-phosphate + Phosphatidylglycerol (ditetradec-7-enoyl, n-C14:1)  (periplasm)
   MetaNetX MNXR96776

12. Cardiolipin hydrolase (periplasm, n-C16:0)
   Cardiolipin (tetrahexadecanoyl, n-C16:0) + H2O => H+ + 1,2-dihexadecanoyl-sn-glycerol 3-phosphate + Phosphatidylglycerol (dihexadecanoyl, n-C16:0)  (periplasm)
   MetaNetX MNXR96777

13. Cardiolipin hydrolase (periplasm, n-C16:1)
   Cardiolipin (tetrahexadec-9-enoyl, n-C16:1) + H2O => H+ + 1,2-dihexadec-9-enoyl-sn-glycerol 3-phosphate + Phosphatidylglycerol (dihexadec-9-enoyl, n-C16:1)  (periplasm)
   MetaNetX MNXR96778

14. Cardiolipin hydrolase (periplasm, n-C18:0)
   Cardiolipin (tetraoctadecanoyl, n-C18:0) + H2O => H+ + 1,2-dioctadecanoyl-sn-glycerol 3-phosphate + Phosphatidylglycerol (dioctadecanoyl, n-C18:0)  (periplasm)
   MetaNetX MNXR96779

15. Cardiolipin hydrolase (periplasm, n-C18:1)
   Cardiolipin (tetraoctadec-11-enoyl, n-C18:1) + H2O => H+ + 1,2-dioctadec-11-enoyl-sn-glycerol 3-phosphate + Phosphatidylglycerol (dioctadec-11-enoyl, n-C18:1)  (periplasm)
   MetaNetX MNXR96780

Subsystem: Fatty Acid  Biosynthesis